Pathway: NAD(+) biosynthesis
Organism: Thermotoga neapolitana (strain ATCC 49049 / DSM 4359 / NBRC 107923 / NS-E)

Class: Cofactor biosynthesis

Sub-pathway: NAD(+) from deamido-NAD(+) (ammonia route)
Step 1 of 1: NH(3)-dependent NAD(+) synthetase, gene nadE (CTN_0012), UniProt B9KAZ2, EC 6.3.1.5
  deamido-NAD(+) + NH4(+) + ATP = AMP + diphosphate + NAD(+) + H(+) [RHEA:21188]
  Evidence for the pathway: by sequence model

Sub-pathway: quinolinate from iminoaspartate
Step 1 of 1: Quinolinate synthase, gene nadA (CTN_0744), UniProt B9K7I7, EC 2.5.1.72
  iminosuccinate + dihydroxyacetone phosphate => quinolinate + phosphate + 2 H2O + H(+) [RHEA:25888]
  Cofactors: [4Fe-4S] cluster
  Location: Cytoplasm
  Function: Catalyzes the condensation of iminoaspartate with dihydroxyacetone phosphate to form quinolinate.
  Evidence for the pathway: by sequence model
